CAMK2G: pathway-derived functional interactions
Reactome functional interaction network. Organism: Homo sapiens.

CAMK2G acts on [activation, catalysis] GRIA1, GRIA2, GRIA3, GRIA4, STAT1.
CAMK2G acts on [activation] ATP2A1, ATP2A2, ATP2A3, ETS1, MEF2B, MEF2C, MEF2D.
CAMK2G acts on [catalysis, same complex, shared input] DLG1, DLG4.
CAMK2G acts on [catalysis] AKAP5, CACNG2, CACNG3, CACNG4, CACNG8, EPB41L1, HSF1, IFNGR2, MDM2, MYO6.
CAMK2G acts on and is acted on by [activation, catalysis] IFNG, IFNGR1, JAK1, JAK2.
CAMK2G acts on and is inhibited (-) by [activation, inhibition] SLN.
CAMK2G inhibits (-) [inhibition] SCN1B, SCN5A.
CAMK2G inhibits (-) and is acted on by [activation, inhibition] FGF11, FGF12, FGF13, FGF14, RANGRF.
CAMK2G is acted on by [activation, same complex, same reaction, shared input] CALM3.
CAMK2G is acted on by [activation, same complex, shared input] CAMK2B.
CAMK2G is acted on by [catalysis] PPM1F.
CAMK2G is functionally linked, without direction, to [same complex, shared input] ACTN2, CAMK2A, DLG2, DLG3, GRIN1, GRIN2B, LRRC7, NEFL.
CAMK2G is functionally linked, without direction, to [same reaction] SRI.
CAMK2G is inhibited by (-) [inhibition] PLN.